Regulon: SahR regulon
Organism: Geobacter sp. M21
Source: RegPrecise 3
Regulator type: Transcription factor
Regulation mode: repressor
Size: 2 genes in 1 operons
Method: comparative genomics reconstruction; positions are relative to the first gene's start codon
Biological process: Methionine metabolism
Effector: S-adenosylhomocysteine
Regulator family: ArsR
Regulator locus tag: GM21_2939
Regulog: SahR - Desulfuromonadales

Regulated operons:
Operon sahR-ahcY
  Site: ATATCAAGGAAACTTGATTT at -45 (score 5.6)
  sahR (GM21_2939): Transcriptional regulator of methionine metabolism, ArsR family
  ahcY (GM21_2938): Adenosylhomocysteinase (EC 3.3.1.1)
